Compound: L-Carnitine
KEGG compound C00318
Also called: L-gamma-Trimethyl-beta-hydroxybutyrobetaine; Vitamin BT; 3-Carboxy-2-hydroxy-N,N,N-trimethyl-1-propanaminium hydroxide, inner salt; Levocarnitine; (R)-Carnitine

Properties:
Formula: C7H15NO3
Exact mass: 161.1052
Mol weight: 161.20

Reactions:
L-Carnitinamide + H2O <=> L-Carnitine + Ammonia + H+ (R01922, EC 3.5.1.73)
Palmitoyl-CoA + L-Carnitine <=> CoA + L-Palmitoylcarnitine (R01923, EC 2.3.1.21)
O-Acylcarnitine + H2O <=> Fatty acid + L-Carnitine (R01924, EC 3.1.1.28)
Octanoyl-CoA + L-Carnitine <=> CoA + L-Octanoylcarnitine (R03779, EC 2.3.1.137)
(E)-4-(Trimethylammonio)but-2-enoyl-CoA + L-Carnitine <=> (E)-4-(Trimethylammonio)but-2-enoate + L-Carnitinyl-CoA (R10643, EC 2.8.3.21)
4-Trimethylammoniobutanoyl-CoA + L-Carnitine <=> 4-Trimethylammoniobutanoate + L-Carnitinyl-CoA (R10644, EC 2.8.3.21)
ATP + L-Carnitine + CoA <=> AMP + Diphosphate + L-Carnitinyl-CoA (R11632, EC 6.2.1.48)
L-Carnitine + NADH + H+ + Oxygen <=> (3R)-3-Hydroxy-4-oxobutanoate + Trimethylamine + NAD+ + H2O (R11875, EC 1.14.13.239)
L-Carnitine + NADPH + H+ + Oxygen <=> (3R)-3-Hydroxy-4-oxobutanoate + Trimethylamine + NADP+ + H2O (R11911, EC 1.14.13.239)
L-Carnitine + Co(I) corrinoid protein <=> Methyl-Co(III) corrinoid protein + L-Norcarnitine (R12930, EC 2.1.1.383)

Pathways:
Thermogenesis (map04714)
Bile secretion (map04976)
Diabetic cardiomyopathy (map05415)

Networks:
beta-Oxidation in mitochondria (nt06020)

Comment:
Same as: D02176

Cross-references:
CAS: 541-15-1
PubChem: 3612
ChEBI: 16347
PDB-CCD: 152[PDBj]
J-GLOBAL: J9.362I
